Pathway figure: Radiation-induced Cell Death and Its Mechanisms
Paper: Radiation-induced Cell Death and Its Mechanisms. Yunfei Jiao, et al. Health Phys. 2022 Nov;123(5):376-386. PMC9512240, F3
Text mining of the figure suggests these Homo sapiens genes: TP53, TP63, TP73, NOS2, ISYNA1, PRKAA1, PRKAA2, PRKAB1, PRKAB2, PRKAG1, PRKAG2, PRKAG3, MTOR, RPTOR, RB1CC1, FAM20C

Caption: Signaling pathways involved in radiation-induced autophagy-dependent cell death. The initiation of classical autophagy pathway is mainly accomplished by the interaction of mammalian target of rapamycin complex 1(mTORC1) and ULK 1 (Atg 1) complex. Moreover, there is an atypical cell autophagy called Mitochondrial autophagy (Mitophagy), whose pathway is mainly dependent or independent of the interaction of PINK1 (a mitochondrial-specific kinase), PARKIN and E3 ubiquitin ligase.
